a 3beta-hydroxy-4beta-formyl-4alpha-methylsteroid (cpd38432) in ModelSEED biochemistry

formula C21H33O2R, charge 0; SMILES *C1CCC2C3CCC4C(C)(CC[C@H](O)[C@]4(C)C=O)C3CCC12C

MetaCyc 3beta-OH-4bM-O-4aM-Sterols; ChEBI 143568

Formed in:
- NADH + O2 + H+ + a 3beta-hydroxy-4beta-hydroxymethyl-4alpha-methylsteroid <=> 2 H2O + NAD + a 3beta-hydroxy-4beta-formyl-4alpha-methylsteroid (rxn54788)
Consumed in:
- NADH + O2 + a 3beta-hydroxy-4beta-formyl-4alpha-methylsteroid <=> H2O + NAD + a 3beta-hydroxy-4alpha-methylsteroid-4beta-carboxylate (rxn54790)